Drug: Tosedostat (USAN/INN)
KEGG drug D10026

Properties:
* Formula: C21H30N2O6
* Exact mass: 406.2104
* Mol weight: 406.47

Efficacy:
* Antineoplastic

Targets:
* ANPEP (CD13)

Pathways of the targets:
* Hematopoietic cell lineage (hsa04640)

Classification:
* Target-based classification of drugs > Peptidases and inhibitors > Metallo peptidases > Family M1 > ANPEP (CD13)

Cross-references:
* CAS: 238750-77-1
* PubChem: 135626746
* LigandBox: D10026
